Curated chemical-gene interactions, Comparative Toxicogenomics Database
Organism: Mus musculus

The compound results in increased expression of mRNA:
- Ccl2, Cxcl1, Cxcl2, Il1b, Il5, Il6, Rorc, S100a8, S100a9, Tnf (PMID 24652713)

The compound results in increased expression of protein:
- Gpt, Hmgb1 (PMID 24652713)

The compound results in decreased expression of mRNA:
- Tbx21 (PMID 24652713)

Interactions in context:
- [the compound co-treated with CpG ODN 1826] results in decreased expression of CD69 protein (PMID 30993380)
- FASL protein affects the reaction [[the compound co-treated with CpG ODN 1826] results in increased expression of GPT protein] (PMID 30993380)
- [the compound co-treated with CpG ODN 1826] results in decreased expression of FASL protein (PMID 30993380)
- [the compound co-treated with alpha-galactosylceramide] results in increased expression of GPT protein (PMID 30993380)
- [the compound co-treated with CpG ODN 1826] results in increased expression of GPT protein (PMID 30993380)
- IL17A protein promotes the reaction [the compound results in increased expression of GPT protein] (PMID 24652713)
- [IL17A protein co-treated with the compound] results in increased expression of MPO protein (PMID 24652713)
- [the compound co-treated with CpG ODN 1826] results in decreased expression of KLRB1C protein (PMID 30993380)

Effects on cell and tissue processes:
- [the compound co-treated with CpG ODN 1826] results in increased apoptotic process, in Liver (PMID 30993380)
- the compound results in decreased glutathione biosynthetic process, in Liver (PMID 24652713)
- [the compound co-treated with IL17A protein] results in increased leukocyte migration involved in inflammatory response, in Liver (PMID 24652713)
- [the compound co-treated with CpG ODN 1826] results in increased natural killer cell proliferation, in Liver (PMID 30993380)
- [the compound co-treated with IL17A protein] results in increased necrotic cell death, in Liver (PMID 24652713)

Compound: Floxacillin (MeSH D005436)
